# Pridinol mesilate (JAN)
KEGG drug D02064
Also called: Pridinol methanesulfonate; Konlax (TN)

Properties:
- Formula: C20H25NO. CH4SO3
- Exact mass: 391.1817
- Mol weight: 391.53

Efficacy:
- Antispasmodic, Muscle relaxant, Muscarinic acetylcholine receptor antagonist

Pathways of the targets:
- Neuroactive ligand-receptor interaction (hsa04080)
- Cholinergic synapse (hsa04725)

Class:
- Musculo-skeletal system agent
- DG02029  Muscle relaxant
- DG01974  Centrally acting muscle relaxant

Classification:
- Anatomical Therapeutic Chemical (ATC) classification > M MUSCULO-SKELETAL SYSTEM > M03 MUSCLE RELAXANTS > M03B MUSCLE RELAXANTS, CENTRALLY ACTING AGENTS > M03BX Other centrally acting agents > M03BX03 Pridinol
- Therapeutic category of drugs in Japan > 1  Agents affecting nervous system and sensory organs > 12  Agents affecting peripheral nervous system > 122  Skeletal muscle relaxants > 1229  Others
- Drug groups > Musculo-skeletal system agent > DG02029  Muscle relaxant > DG01974  Centrally acting muscle relaxant > DG00774  Pridinol
- Target-based classification of drugs > G Protein-coupled receptors > Rhodopsin family > Acetylcholine (muscarinic) > CHRM

Comment:
- Therapeutic category: 1229
- ATC code: M03BX03
- Chemical structure group: DG00774
- Product (DG00774): D02064<JP>

Cross-references:
- CAS: 6856-31-1
- PubChem: 7849126
- LigandBox: D02064
- J-GLOBAL: J268.742I
